Relations of Homo sapiens GCNT1 in Recon X, through Pathway Commons
The pairs below are inferred automatically from reactions and complexes. Any citations are for those, not for the pair itself.

GCNT1 catalyses a step that follows the step catalysed by C1GALT1 [PMID 9915862, 10753916, 11677243]; GALNT1 [PMID 9765313, 9915862, 10767557, 12417297, 12507512, 12634319 and 1 more]; GALNT11 [PMID 9765313, 9915862, 10767557, 12417297, 12507512, 12634319 and 1 more]; GALNT12 [PMID 9765313, 9915862, 10767557, 12417297, 12507512, 12634319 and 1 more]; GALNT13 [PMID 9765313, 9915862, 10767557, 12417297, 12507512, 12634319 and 1 more]; GALNT14 [PMID 9765313, 9915862, 10767557, 12417297, 12507512, 12634319 and 1 more]; GALNT15 [PMID 9765313, 9915862, 10767557, 12417297, 12507512, 12634319 and 1 more]; GALNT2 [PMID 9765313, 9915862, 10767557, 12417297, 12507512, 12634319 and 1 more]; GALNT3 [PMID 9765313, 9915862, 10767557, 12417297, 12507512, 12634319 and 1 more]; GALNT4 [PMID 9765313, 9915862, 10767557, 12417297, 12507512, 12634319 and 1 more]; GALNT5 [PMID 9765313, 9915862, 10767557, 12417297, 12507512, 12634319 and 1 more]; GALNT6 [PMID 9765313, 9915862, 10767557, 12417297, 12507512, 12634319 and 1 more]; GALNT7 [PMID 9765313, 9915862, 10767557, 12417297, 12507512, 12634319 and 1 more]; GALNT8 [PMID 9765313, 9915862, 10767557, 12417297, 12507512, 12634319 and 1 more]; GALNT9 [PMID 9765313, 9915862, 10767557, 12417297, 12507512, 12634319 and 1 more]; SLC35D2 [PMID 1329093, 9915862, 10393322, 10753916, 15082721, 15607426].
GCNT1 catalyses a step that precedes the step catalysed by A4GNT [PMID 9915862, 10430883, 10753916]; ENTPD4 [PMID 9556635, 9915862, 10393803, 10753916, 10858452]; ST3GAL1 [PMID 7901202, 8027041, 8288606, 8920913, 9915862, 10504389 and 1 more]; ST3GAL2 [PMID 7901202, 8027041, 8288606, 8920913, 9915862, 10504389 and 1 more].
GCNT1 controls consumption of Tn antigen [PMID 9915862]; UDP-N-acetyl-alpha-D-glucosamine(2-) [PMID 1329093, 9915862, 10753916]; beta-D-galactosyl-(1->3)-N-acetyl-D-galactosaminyl group [PMID 9915862, 10753916].
GCNT1 controls production of UDP(3-) [PMID 1329093, 9915862, 10753916]; beta-D-galactosyl-1,3-(N-acetyl-beta-D-glucosaminyl-1,6)-N-acetyl-D-galactosaminyl group [PMID 9915862, 10753916].